MNXR187343: ecdysone 26-hydroxylase

Reaction: 20-hydroxyecdysonate (MNXM147753) + 3 Flavin (MNXM729101) + 4 H2O (WATER) = 3 Reduced flavin (MNXM728242) + 20-hydroxyecdysone (MNXM733386) + 3 O2 (MNXM735438)
Not balanced or not checked.

The same reaction in each source database:
- ModelSEED rxn47236 (ecdysone 26-hydroxylase): 3 O2 + 20-Hydroxyecdysone + 3 Reduced flavin = 4 H2O + 4 H+ + 3 Flavin + 20-hydroxyecdysonate
